Automatic matches of the figure's words to Homo sapiens gene names (unchecked): AGXT

Caption: Sphingolipid metabolic pathways. Ceramide is central in sphingolipid metabolism, produced by de novo and recycling pathways. Serine and palmitoyl-CoA are substrates of serine palmitoyl-transferase (SPT), the rate limiting enzyme of de novo synthesis that generates ketosphinganine from serine and palmitoyl-CoA (bottom). Ketosphinganine is reduced to form sphinganine that is N-acylated by ceramide synthases with fatty acids of different chain lengths to form dihydroceramides. Dihydroceramides are desaturated by dihydroceramide desaturase (DES) to generate ceramides. Ceramides can be metabolized to sphingomyelin or glycosphingolipids. SPT generates deoxyceramides when utilizing alanine instead of serine. Notably, deoxyceramides only originate from de novo synthesis. The recycling pathway generates ceramides from sphingomyelin and other complex sphingolipids. Ceramidases degrade ceramides and release sphingoid bases, which are reutilized for complex sphingolipid biosynthesis or phosphorylated to sphingosine-1-phosphate. Boxed compounds indicate molecular species assayed in this study.
Paper: Low serum sphingolipids in children with attention deficit-hyperactivity disorder. Marcela P. Henríquez-Henríquez, et al. Front Neurosci. 2015;9:300. PMC4548182, F1
Pathway figure: Sphingolipid metabolic pathways
